5-carboxymethoxyuridine(34) in tRNA (cpd42450) in ModelSEED biochemistry

Formed in:
- Cx-SAM + 5-hydroxyuridine(34) in tRNA <=> S-Adenosyl-homocysteine + H+ + 5-carboxymethoxyuridine(34) in tRNA (rxn53370)
Consumed in:
- S-Adenosyl-L-methionine + 5-carboxymethoxyuridine(34) in tRNA <=> S-Adenosyl-homocysteine + 5-methoxycarbonylmethoxyuridine(34) in tRNA (rxn53628)